Water Pollutants, Chemical
Barbus plebejus, Comparative Toxicogenomics Database, MeSH D014874

Water Pollutants, Chemical results in increased expression of mRNA:
- CYP1A (PMID 26580918)

Effects on cell and tissue processes:
- Water Pollutants, Chemical results in increased apoptotic process, in Testis, Epithelial Cells (PMID 26580918)
- Water Pollutants, Chemical results in increased cellular response to DNA damage stimulus, in Liver (PMID 26580918)
- Water Pollutants, Chemical results in decreased thyroid hormone generation, in Plasma (PMID 26580918)
